Purine and Pyrimidine Biosynthesis in Escherichia coli IHE3034
Subsystem of iECOK1_1307, a genome-scale metabolic model of Escherichia coli IHE3034. It holds 26 reactions and 22 genes.

- 5-amino-1-(5-phospho-D-ribosyl)imidazole-4-carboxylate <-> 5-phosphoribosyl-5-carboxyaminoimidazole in the cytosol. Phosphoribosylaminoimidazole carboxylase (mutase rxn) (EC 5.4.99.18), encoded by purE. Rhea 13194, 13196; KEGG R07405; MetaNetX MNXR95645.
- L-Aspartate + Carbamoyl phosphate -> N-Carbamoyl-L-aspartate + H+ + Phosphate in the cytosol. Aspartate carbamoyltransferase (EC 2.1.3.2), encoded by (pyrI and pyrB) or pyrB. Rhea 20015, 20014; KEGG R01397; MetaNetX MNXR96080.
- (S)-Dihydroorotate + H2O <-> N-Carbamoyl-L-aspartate + H+ in the cytosol. Dihydroorotase (EC 3.5.2.3), encoded by pyrC. Rhea 24296, 24298; KEGG R01993; MetaNetX MNXR97428.
- ATP + L-Glutamine + H2O + UTP -> ADP + CTP + L-Glutamate + 2 H+ + Phosphate in the cytosol. CTP synthase (glutamine) (EC 6.3.4.2), encoded by pyrG. Rhea 26427, 26429; KEGG R00573; MetaNetX MNXR96945.
- (S)-Dihydroorotate + Ubiquinone-8 -> Orotate + Ubiquinol-8 in the cytosol. Dihydoorotic acid dehydrogenase (quinone8), encoded by pyrD. Rhea 28689, 28688; MetaNetX MNXR97418.
- Orotidine 5'-phosphate + Diphosphate <-> Orotate + 5-Phospho-alpha-D-ribose 1-diphosphate in the cytosol. Orotate phosphoribosyltransferase (EC 2.4.2.10), encoded by pyrE. Rhea 10381, 10383; KEGG R01870; MetaNetX MNXR102231.
- L-Glutamine + H2O + 5-Phospho-alpha-D-ribose 1-diphosphate -> L-Glutamate + Diphosphate + 5-Phospho-beta-D-ribosylamine in the cytosol. Glutamine phosphoribosyldiphosphate amidotransferase (EC 2.4.2.14), encoded by purF. Rhea 14905, 14908; KEGG R01072; MetaNetX MNXR100287.
- ATP + Glycine + 5-Phospho-beta-D-ribosylamine <-> ADP + N1-(5-Phospho-D-ribosyl)glycinamide + H+ + Phosphate in the cytosol. Phosphoribosylglycinamide synthase (EC 6.3.4.13), encoded by purD. KEGG R04144; MetaNetX MNXR103139.
- ATP + Formate + N1-(5-Phospho-D-ribosyl)glycinamide -> ADP + N2-Formyl-N1-(5-phospho-D-ribosyl)glycinamide + H+ + Phosphate in the cytosol. GAR transformylase-T (EC 2.1.2.-), encoded by purT. Rhea 24830, 24832; KEGG R06974; MetaNetX MNXR100042.
- 10-Formyltetrahydrofolate + N1-(5-Phospho-D-ribosyl)glycinamide <-> N2-Formyl-N1-(5-phospho-D-ribosyl)glycinamide + H+ + 5,6,7,8-Tetrahydrofolate in the cytosol. Phosphoribosylglycinamide formyltransferase (EC 2.1.2.2), encoded by purN. Rhea 15053, 15054; KEGG R04325; MetaNetX MNXR99623.
- ATP + N2-Formyl-N1-(5-phospho-D-ribosyl)glycinamide + L-Glutamine + H2O -> ADP + 2-(Formamido)-N1-(5-phospho-D-ribosyl)acetamidine + L-Glutamate + H+ + Phosphate in the cytosol. Phosphoribosylformylglycinamidine synthase (EC 6.3.5.3), encoded by purL. Rhea 17132, 17129; MetaNetX MNXR138721.
- ATP + 2-(Formamido)-N1-(5-phospho-D-ribosyl)acetamidine -> ADP + 5-amino-1-(5-phospho-D-ribosyl)imidazole + 2 H+ + Phosphate in the cytosol. Phosphoribosylaminoimidazole synthase (EC 6.3.3.1), encoded by purM. Rhea 23033, 23032; MetaNetX MNXR138720.
- 5-amino-1-(5-phospho-D-ribosyl)imidazole + ATP + Bicarbonate -> 5-phosphoribosyl-5-carboxyaminoimidazole + ADP + H+ + Phosphate in the cytosol. Phosphoribosylaminoimidazole carboxylase (EC 6.3.4.18), encoded by purK. Rhea 19318, 19320; MetaNetX MNXR95644.
- 10-Formyltetrahydrofolate + 5-Amino-1-(5-Phospho-D-ribosyl)imidazole-4-carboxamide <-> 5-Formamido-1-(5-phospho-D-ribosyl)imidazole-4-carboxamide + 5,6,7,8-Tetrahydrofolate in the cytosol. Phosphoribosylaminoimidazolecarboxamide formyltransferase (EC 2.1.2.3), encoded by purH. Rhea 22192, 22193; KEGG R04560; MetaNetX MNXR95639.
- H2O + IMP <-> 5-Formamido-1-(5-phospho-D-ribosyl)imidazole-4-carboxamide in the cytosol. IMP cyclohydrolase (EC 2.1.2.3, 3.5.4.10), encoded by purH. Rhea 18446, 18445; KEGG R01127; MetaNetX MNXR100783.
- (S)-Dihydroorotate + Menaquinone 8 -> Menaquinol 8 + Orotate in the cytosol. Dihydroorotic acid (menaquinone-8), encoded by pyrD. Rhea 29200, 29201; MetaNetX MNXR97421.
- H+ + Orotidine 5'-phosphate -> CO2 + UMP in the cytosol. Orotidine-5'-phosphate decarboxylase (EC 4.1.1.23), encoded by pyrF. Rhea 11597, 11599; KEGG R00965; MetaNetX MNXR102190.
- 5-amino-1-(5-phospho-D-ribosyl)imidazole-4-carboxylate + L-Aspartate + ATP -> (S)-2-[5-Amino-1-(5-phospho-D-ribosyl)imidazole-4-carboxamido]succinate + ADP + H+ + Phosphate in the cytosol. Phosphoribosylaminoimidazolesuccinocarboxamide synthase (EC 6.3.2.6), encoded by purC. Rhea 22631, 22628; KEGG R04591; MetaNetX MNXR108987.
- (S)-2-[5-Amino-1-(5-phospho-D-ribosyl)imidazole-4-carboxamido]succinate <-> 5-Amino-1-(5-Phospho-D-ribosyl)imidazole-4-carboxamide + Fumarate in the cytosol. Adenylosuccinate lyase (EC 4.3.2.2), encoded by purB. Rhea 23920, 23923; KEGG R04559; MetaNetX MNXR108966.
- N6-(1,2-Dicarboxyethyl)-AMP <-> AMP + Fumarate in the cytosol. Adenylsuccinate lyase (EC 4.3.2.2), encoded by purB. Rhea 16854, 16853; KEGG R01083; MetaNetX MNXR95493.
- (S)-Dihydroorotate + Fumarate -> Orotate + Succinate in the cytosol. Fumarate dependent DHORD (EC 1.3.98.1), no gene assigned. Rhea 30059, 30060; KEGG R01867; MetaNetX MNXR97425.
- 5-amino-1-(5-phospho-D-ribosyl)imidazole-4-carboxylate + L-Aspartate + ATP <-> (S)-2-[5-Amino-1-(5-phospho-D-ribosyl)imidazole-4-carboxamido]succinate + ADP + H+ + Phosphate in the cytosol. Phosphoribosylaminoimidazolesuccinocarboxamide synthase (EC 6.3.2.6), encoded by purC. Rhea 22631, 22628; KEGG R04591; MetaNetX MNXR108987.
- L-Aspartate + GTP + IMP -> N6-(1,2-Dicarboxyethyl)-AMP + GDP + 2 H+ + Phosphate in the cytosol. Adenylosuccinate synthase (EC 6.3.4.4), encoded by purA. Rhea 15755, 15756; KEGG R01135; MetaNetX MNXR95495.
- GMP + 2 H+ + Nicotinamide adenine dinucleotide phosphate - reduced -> IMP + Nicotinamide adenine dinucleotide phosphate + Ammonium in the cytosol. GMP reductase (EC 1.7.1.7), encoded by guaC. Rhea 17186, 17188; KEGG R01134; MetaNetX MNXR100382.
- H2O + IMP + Nicotinamide adenine dinucleotide -> H+ + Nicotinamide adenine dinucleotide - reduced + Xanthosine 5'-phosphate in the cytosol. IMP dehydrogenase (EC 1.1.1.205), encoded by guaB. Rhea 11711, 11710; KEGG R01130; MetaNetX MNXR100830.
- ATP + L-Glutamine + H2O + Xanthosine 5'-phosphate -> AMP + L-Glutamate + GMP + 2 H+ + Diphosphate in the cytosol. GMP synthase (EC 6.3.5.2), encoded by guaA. Rhea 11680, 11682; KEGG R01231; MetaNetX MNXR100384.

Genes: purH, purK, purE, purB, purA, pyrI, pyrB, pyrG, pyrD, pyrC, purT, purN, purF, guaC, guaA, guaB, pyrF, pyrE, purD, purM, purC, purL